Organism: Staphylococcus epidermidis (strain ATCC 12228 / FDA PCI 1200)

Sub-pathway: 5-phospho-alpha-D-ribose 1-diphosphate from D-ribose 5-phosphate (route I)
Step 1 of 1: Ribose-phosphate pyrophosphokinase, gene prs (SE_2283), UniProt Q8CQU7, EC 2.7.6.1
  D-ribose 5-phosphate + ATP = 5-phospho-alpha-D-ribose 1-diphosphate + AMP + H(+) [RHEA:15609]
  Cofactors: Mg(2+)
  Location: Cytoplasm
  Evidence for the pathway: by sequence model

Pathway: 5-phospho-alpha-D-ribose 1-diphosphate biosynthesis (metabolic intermediate biosynthesis) in Staphylococcus epidermidis (strain ATCC 12228 / FDA PCI 1200).
